flosulide
organism not stated, Comparative Toxicogenomics Database, MeSH C059178

Flosulide results in decreased activity of protein:
- PTGS2 (PMID 14510637)
